# mitochondrial inner membrane
Organism: Homo sapiens
Source: LOCATE, location

Members (42):
ABCB10, ABCB7, ABCB8, ACAA2, ACADVL, ALDH18A1, COX4I1, COX6A2, COX6C, COX7A2, CRAT, DHODH, FECH, GCAT, LETM1, NDUFA11, NDUFA5, NDUFA6, NDUFB1, NDUFB5, NDUFB7, NDUFV3, OPA1, PHB1, SDHC, SLC25A16, SLC25A2, SLC25A20, SLC25A21, SLC25A29, SLC25A3, SLC25A30, SLC25A35, SLC25A38, SLC25A4, SLC25A46, SLC25A47, SLC25A53, SQOR, TIMM13, UCP3, UQCRFS1